Organism: Escherichia coli O1:K1 / APEC

Member: Phosphatidylglycerol--prolipoprotein diacylglyceryl transferase, gene lgt (Ecok1_27860), UniProt A1AF40, EC 2.5.1.145
  L-cysteinyl-[prolipoprotein] + a 1,2-diacyl-sn-glycero-3-phospho-(1'-sn-glycerol) = an S-1,2-diacyl-sn-glyceryl-L-cysteinyl-[prolipoprotein] + sn-glycerol 1-phosphate + H(+) [RHEA:56712]
  Location: Cell inner membrane; Multi-pass membrane protein
  Function: Catalyzes the transfer of the diacylglyceryl group from phosphatidylglycerol to the sulfhydryl group of the N-terminal cysteine of a prolipoprotein, the first step in the formation of mature lipoproteins.
  Evidence for the pathway: by sequence model

Pathway: lipoprotein biosynthesis (diacylglyceryl transfer) (protein modification) in Escherichia coli O1:K1 / APEC.
